Dhx30 (MGI:MGI:1920081)
Organism: Mus musculus
Type: Gene Ontology causal activity model

Annotated activities:
- Dhx30 has double-stranded RNA binding [PMID 21266579]